# IRF6 (interferon regulatory factor 6)

Organism: Homo sapiens
Source: PhosphoSitePlus regulatory sites

Modified sites with a known effect (2):
- S413 phosphorylation: FSGDFTRsFDSGSVR | function: activity, induced; protein conformation | process: transcription, induced | PMID 24872416; 25246526
- S424 phosphorylation: GSVRLQIsTPDIKDN | function: activity, induced; protein conformation | process: transcription, induced | PMID 24872416; 25246526

Protein type: DNA-binding; Transcription factor
UniProt: O14896
